Pathway figure: Proposed metabolic pathway for the formation of EXs
Paper: Eoxins are proinflammatory arachidonic acid metabolites produced via the 15-lipoxygenase-1 pathway in human eosinophils and mast cells. Stina Feltenmark, et al. Proc Natl Acad Sci U S A. 2008 Jan 15;105(2):680-685. PMC2206596, Fig. 5
